Linoleic acid metabolism (pathway)

ModelSEED model template for microbial. Each reaction is followed by the functional roles that bring it into a model.

O2 + Linoleate <=> 13(S)-HPODE (rxn02590; conditional)
  requires: linoleate 13S-lipoxygenase (EC 1.13.11.12) OR arachidonate 15-lipoxygenase (EC 1.13.11.33)
Linoleate <=> (9Z,11E)-Octadecadienoic acid (rxn02591; conditional)
O2 + Linoleate <=> (9Z,12Z)-(11S)-11-Hydroperoxyoctadeca-9,12-dienoate (rxn03984; conditional)
  requires: linoleate 11-lipoxygenase (EC 1.13.11.45)
NADPH + O2 + H+ + Linoleate <=> H2O + NADP + 9(10)-EpOME (rxn04861; conditional)
  requires: unspecific monooxygenase (EC 1.14.14.1)
H2O + 9(10)-EpOME <=> 9,10-DHOA (rxn04925; conditional)
NADPH + O2 + H+ + Linoleate <=> H2O + NADP + 12(13)-EpOME (rxn04862; conditional)
  requires: unspecific monooxygenase (EC 1.14.14.1)
H2O + 12(13)-EpOME <=> 12,13-DHOA (rxn04924; conditional)
O2 + Linoleate <=> 9(S)-HPOD (rxn04863; conditional)
NAD + 13(S)-HODE <=> NADH + H+ + 13-KODE (rxn04864; gapfilling)
O2 + Linoleate <=> 8(R)-HPODE (rxn04867; conditional)
  requires: linoleate diol synthase (EC 1.13.11.44)
8(R)-HPODE <=> (7S,8S)-DiHODE (rxn04868; conditional)
  requires: linoleate diol synthase (EC 1.13.11.44)
O2 + Linoleate => (8E,10R,12Z)-10-Hydroperoxy-8,12-octadecadienoate (rxn16652; conditional)
  requires: linoleate 10R-lipoxygenase (EC 1.13.11.62)
NADPH + O2 + H+ + Linoleate => H2O + NADP + Vernolic acid (rxn37427; gapfilling)
8(R)-HPODE => 5S,8R-DiHODE (rxn16743; conditional)